Interplay Between TGFB Signaling and Cell Metabolism
The Interplay Between TGF-β Signaling and Cell Metabolism. Huidong Liu, et al. Front Cell Dev Biol. 2022;10:846723. PMC8961331, F3

Interaction of TGF-β Signaling with Sphingolipid Metabolism. TGF-β differentially regulates SPHK1 expression in a context-dependent manner and can upregulate ASAH1 to promote aberrant accumulation of sphingosine. Ceramide, the only sphingolipid that can be de novo synthesized, has been shown to constrain TGF-β signaling. Overexpression of SGMS1, which catalyzes synthesis of sphingomyelin from ceramide, also inhibits TGF-β signal transduction. Moreover, sphingosine-1P can evoke TGF-β-like responses in cells (see text). For simplicity, synthesis of other sphingolipid and the downstream catabolism of sphingosine-1P have been omitted. Purple texts and arrows, the sphingolipid metabolic pathway; gray arrows, cell-type dependent effect. Abbreviations: SPHK1, sphingosine kinase 1; ASAH1, N-acylsphingosine amidohydrolase 1; SGMS1, sphingomyelin synthase 1. Figure is created with BioRender.com.

Text mining of the figure suggests these Homo sapiens genes: AR, SPHK1, ASAH1, SGMS1
